MNXR147293: long-chain-fatty-acid:[acyl-carrier-protein] ligase (AMP-forming)

Reaction: diphosphate (MNXM11) + AMP (MNXM728294) + Long-chain acyl-[acyl-carrier protein] (MNXM730374) = ATP (MNXM3) + Long-chain fatty acid (MNXM726858) + Acyl-carrier protein (MNXM740694)
Not balanced or not checked.
Compounds:
- diphosphate (MNXM11; chebi:33019), HO7P2, charge -3, SMILES [H]OP(=O)([O-])OP(=O)([O-])[O-]
- AMP (MNXM728294; chebi:456215), C10H12N5O7P, charge -2, SMILES NC1=NC=NC2=C1N=CN2[C@@H]1O[C@H](COP(=O)([O-])[O-])[C@@H](O)[C@H]1O
- Long-chain acyl-[acyl-carrier protein] (MNXM730374; keggC:C20683), C3H4OS*2, charge 0, SMILES [*]CCC(=O)S[*]
- ATP (MNXM3; chebi:30616), C10H12N5O13P3, charge -4, SMILES NC1=NC=NC2=C1N=CN2[C@@H]1O[C@H](COP(=O)([O-])OP(=O)([O-])OP(=O)([O-])[O-])[C@@H](O)[C@H]1O
- Long-chain fatty acid (MNXM726858; keggC:C00638), C3H5O2*, charge 0, SMILES [*]CCC(=O)O
- Acyl-carrier protein (MNXM740694; keggC:C00229), H4S*, charge 0, SMILES [H]S[*]([H])([H])[H]
EC numbers: 6.2.1.20 (long-chain-fatty-acid--[acyl-carrier-protein] ligase)

The same reaction in each source database:
- KEGG R01406 (long-chain-fatty-acid:[acyl-carrier-protein] ligase (AMP-forming)): ATP + Long-chain fatty acid + Acyl-carrier protein <=> AMP + Diphosphate + Long-chain acyl-[acyl-carrier protein]
